4-hydroxyacetophenone degradation (MetaCyc pathway; reactions matched in BKMS-react)

1. 4-hydroxymuconic semialdehyde + NAD+ + H2O = maleylacetate + NADH + H+
   enzyme: 4-hydroxymuconic-semialdehyde dehydrogenase (EC 1.2.1.61)
   note: natural substrates
   ids: KEGG R05236; MetaCyc 1.2.1.61-RXN; BRENDA BR29417
2. 3-oxoadipate + NADP+ = 2-maleylacetate + NADPH + H+
   enzyme: maleylacetate reductase (EC 1.3.1.32)
   note: NAD+ (see R02988); natural substrates
   ids: KEGG R02989; MetaCyc MALEYLACETATE-REDUCTASE-RXN; BRENDA BR36814
3. 3-oxoadipate + NAD+ = 2-maleylacetate + NADH + H+
   enzyme: maleylacetate reductase (EC 1.3.1.32)
   note: NADP+ (see R02989); natural substrates
   ids: KEGG R02988; MetaCyc MALEYLACETATE-REDUCTASE-RXN_WOP; BRENDA BR36814_WOP
4. (4-hydroxyphenyl)ethan-1-one + NADPH + H+ + O2 = 4-hydroxyphenyl acetate + NADP+ + H2O
   enzyme: 4-hydroxyacetophenone monooxygenase (EC 1.14.13.84)
   note: natural substrates
   ids: KEGG R06892; MetaCyc 1.14.13.84-RXN,RXN-13129; SABIO-RK 9071; BRENDA BR48026
5. benzene-1,4-diol + O2 = (2Z,4E)-4-hydroxy-6-oxohexa-2,4-dienoate
   enzyme: hydroquinone 1,2-dioxygenase (EC 1.13.11.66)
   note: natural substrates
   ids: KEGG R05246; MetaCyc RXN-8740; BRENDA BR50250,BS420786
6. 4-hydroxyphenyl acetate + H2O = 4-hydroxyphenol + acetate
   enzyme:  (EC 3.1.1); carboxylesterase (EC 3.1.1.1) [Homo sapiens CES1, CES2, CES3, CES5A, OVCA2; Mus musculus Ces1c, Ces1d, Ces1e, Ces1f, Ces1, Ces3a, Ces3b, Ces5a, Ovca2; Escherichia coli K-12 frsA; Arabidopsis thaliana CXE11, CXE12, CXE13, CXE16, CXE17, CXE18, CXE1, CXE20, CXE2, CXE3, CXE4, CXE5; Bacillus subtilis subsp. subtilis str. 168 est, nap, ybfK]; arylesterase (EC 3.1.1.2) [Homo sapiens PON1, PON2, PON3; Mus musculus Pon1, Pon2, Pon3; Escherichia coli K-12 tesA]
   note: natural substrates
   ids: KEGG R06893; MetaCyc RXN-13126; BRENDA BS429756
Gene names in square brackets are Swiss-Prot proteins with that EC number.